Curated chemical-gene interactions, Comparative Toxicogenomics Database
Organism: Oncorhynchus keta

Effects on cell and tissue processes:
- [the compound co-treated with Epinephrine co-treated with ferric nitrilotriacetate] results in increased DNA modification, in Spermatozoa, Chromosomes, Mammalian (PMID 33012730)
- [[the compound co-treated with Epinephrine co-treated with ferric nitrilotriacetate] results in increased DNA modification] which results in increased abundance of 8-Hydroxy-2'-Deoxyguanosine, in Spermatozoa, Chromosomes, Mammalian (PMID 33012730)

Compound: manganese chloride (MeSH C025340)
